A drug group

The drug group described above: Ulipristal
KEGG drug group DG00459

## Members
  D09567  Ulipristal (USAN/INN)
  D09687  Ulipristal acetate (JAN/USAN)  <US>

## Comment
  ATC code: G03AD02 G03XB02
